MNXR104171: SUF [4Fe-4S] Reduction

Reaction: FADH2 + SufBCD with two bound [2Fe-2S] clusters = FAD + SufBCD with bound [4Fe-4S] cluster
Not balanced or not checked.

The same reaction in each source database:
- BiGG S4FE4SR (SUF [4Fe-4S] Reduction): Flavin adenine dinucleotide oxidized + SufBCD with bound [4Fe-4S] cluster = Flavin adenine dinucleotide reduced + 2 H+ + SufBCD with two bound [2Fe-2S] clusters
